Or5al6 (MGI:MGI:3030874)
GO-CAM causal activity model. Organism: Mus musculus.

Annotated activities:
- Or5al6 acts causally upstream of or within G protein-coupled receptor signaling pathway [sequence alignment: PMID 14611657]
- Or5al6 acts causally upstream of or within sensory perception of smell [sequence alignment: PMID 14611657]
- Or5al6 has olfactory receptor activity [sequence alignment: PMID 14611657]
Other statements:
- Or5al6 (located in membrane) [sequence alignment: PMID 14611657]